Hydrocortisone
Sus scrofa, Comparative Toxicogenomics Database, MeSH D006854

Interactions in context:
- AGT protein results in increased secretion of Hydrocortisone (PMID 22100847)
- D-Ala(2),MePhe(4),Met(0)-ol-enkephalin promotes the reaction [AGT protein results in increased secretion of Hydrocortisone] (PMID 22100847)
- Ditiocarb promotes the reaction [Sodium Selenite inhibits the reaction [POMC protein results in increased secretion of Hydrocortisone]] (PMID 21466817)
- POMC protein alternative form results in increased abundance of Hydrocortisone (PMID 1666317)
- POMC protein results in increased secretion of Hydrocortisone (PMID 21466817, 22100847)
- Sodium Selenite inhibits the reaction [POMC protein results in increased secretion of Hydrocortisone] (PMID 21466817)

Effects on cell and tissue processes:
- [[Cadmium Chloride results in increased abundance of Cadmium] which affects cortisol metabolic process] which results in decreased abundance of Hydrocortisone, in Serum (PMID 34416349)
